Pathway: coenzyme A biosynthesis
Organism: Thermoplasma acidophilum (strain ATCC 25905 / DSM 1728 / JCM 9062 / NBRC 15155 / AMRC-C165)

Class: Cofactor biosynthesis

Member: GTP-dependent dephospho-CoA kinase, gene Ta1091, UniProt Q9HJ80, EC 2.7.1.237
  3'-dephospho-CoA + GTP = GDP + CoA + H(+) [RHEA:61156]
  Evidence for the pathway: by sequence model
Member: Bifunctional phosphopantetheine adenylyltransferase/NTP phosphatase, gene coaD (Ta1194), UniProt Q9HIY2, EC 2.7.7.3, 3.6.1.73
  (R)-4'-phosphopantetheine + ATP + H(+) = 3'-dephospho-CoA + diphosphate [RHEA:19801]
  XTP + H2O = XDP + phosphate + H(+) [RHEA:28406]
  ITP + H2O = IDP + phosphate + H(+) [RHEA:28330]
  Cofactors: Mg(2+), Mn(2+)
  Location: Cytoplasm
  Function: Reversibly transfers an adenylyl group from ATP to 4'-phosphopantetheine, yielding dephospho-CoA (dPCoA) and pyrophosphate.
  Function: Phosphatase that hydrolyzes non-canonical purine nucleotides such as XTP and ITP to their respective diphosphate derivatives. Probably excludes non-canonical purines from DNA/RNA precursor pool, thus preventing their incorporation into DNA/RNA and avoiding chromosomal lesions.
